Possible Homo sapiens genes, matched automatically to the figure's text: SPP1, TGFBR2, LTBP4

Caption: The TGFβ pathway in muscular dystrophy. SPP1, encoding osteopontin (OPN), and TGFβ are co-regulated. A) When myofibers are injured, osteopontin and TGFβ signaling pathways are activated, leading to ECM accumulation and fibrosis of the muscle. B) TGFβ activates the SPP1 promoter through SMAD signaling. A SNP in the SPP1 promoter is associated with a more severe form of DMD. A SNP in TGFBR2 results in increased SPP1 expression. The “VTTT” allele of LTBP4 leads to increased TGFβ signaling and is associated with a more severe form of DMD. Treatment of myoblasts with TGFβ results in increased osteopontin expression. The mdx mouse deficient for SPP1/osteopontin has reduced TGFβ signaling and reduced fibrosis.
Paper: Genetic Modifiers for Neuromuscular Diseases. Kay-Marie Lamar, et al. J Neuromuscul Dis. 2014;1(1):3-13. PMC4339951, Fig. 1
Pathway figure: TGFB pathway in muscular dystrophy
